Type: protein
Organism: Homo sapiens

Targets:
[this protein] up-regulates the activity of ARID3A by binding. PMID 16738337
[this protein] up-regulates the activity of KDM1A by binding. PMID 12493763
[this protein] up-regulates PRRX1 by binding. PMID 9334314
[this protein] up-regulates the activity of USF1 by binding. PMID 21282467
[this protein] up-regulates the activity of USF2 by binding. PMID 21282467
[this protein] up-regulates the activity of KDM1A by relocalization. PMID 21282467
[this protein] up-regulates the activity of Polycomb repressive complex 2 (complex) by relocalization. PMID 17970752
[this protein] increases the expression of FOS by transcriptional regulation (indirect). PMID 16611241
[this protein] increases the expression of GSC by transcriptional regulation (indirect). PMID 16611241
[this protein] increases the expression of HSPA5 by transcriptional regulation (indirect). PMID 19097122

Regulator: GTF2I
Identifier: P78347
Protein name: General transcription factor II-I